Oncogenic Role of miR-217 During Clear Cell Renal Carcinoma Progression
Oncogenic Role of miR-217 During Clear Cell Renal Carcinoma Progression. Jose María Zamora-Fuentes, et al. Front Oncol. 2022;12:934711. PMC9354686, F6

Possible oncogenic role of miR-217. In cancer transition one (stage I–II), miR-217 allows GALNTL6 overexpression. This protein typically initiates post-translational modifications in the Golgi apparatus. Additionally, in cell culture models, these enzymes affect the ER via aberrant Src signaling. In stages II–III (transition two), miR-217 represses WNK2 expression, a tumor suppressor which inhibits cell proliferation by negatively modulating the activation of the MEK1 pathway. In the last transition (stages III–IV), miR-217 enables IGF2BP2 overexpression. This gene promotes tumor progression in several types of cancer, such as glioblastoma multiforme and gallbladder cancer. IGF2BP2 also promotes tumor cell proliferation through the PI3K-Akt pathway ().

Possible Homo sapiens genes, matched automatically to the figure's text: GALNTL6, WNK2, IGF2BP2, IGF2
Possible Mus musculus genes, matched automatically to the figure's text: Galntl6, Wnk2, Igf2bp2, Igf2
